L-tryptophan biosynthesis in Syntrophus aciditrophicus (strain SB)

Class: Amino-acid biosynthesis

Sub-pathway: L-tryptophan from chorismate
Step 3 of 5: N-(5'-phosphoribosyl)anthranilate isomerase, gene trpF (SYNAS_18210), UniProt Q2LUD8, EC 5.3.1.24
  N-(5-phospho-beta-D-ribosyl)anthranilate = 1-(2-carboxyphenylamino)-1-deoxy-D-ribulose 5-phosphate [RHEA:21540]
  Evidence for the pathway: by sequence model
Step 5 of 5: Tryptophan synthase alpha chain, gene trpA (SYNAS_18190), UniProt Q2LUE0, EC 4.2.1.20
  (1S,2R)-1-C-(indol-3-yl)glycerol 3-phosphate + L-serine = D-glyceraldehyde 3-phosphate + L-tryptophan + H2O [RHEA:10532]
  Function: The alpha subunit is responsible for the aldol cleavage of indoleglycerol phosphate to indole and glyceraldehyde 3-phosphate.
  Evidence for the pathway: by sequence model
